Automatic matches of the figure's words to Homo sapiens gene names (unchecked): TLR4, IL1B, RIPK3, RIPK1, NLRP3, MLKL

Caption: RIPK3 and TGF-β1. TGF-β1 exhibits its biological function via the canonical Smad/non-Smad pathways or TAK1/necrosome/AKT/ACL signaling to mediate ECM accumulation and fibroblast activation. Necroptosis or RIPK3 facilitates NLRP3 inflammasome assembly, triggers mature IL-1β secretion, and promotes the TGF-β1 transcription via the IL-1β regulated AP-1 and NFκB pathway (). IL-1β, TGF-β, and TLR signaling pathways all activate TAK1 and its regulated inflammatory mediators (; ). RIPK3, Receptor-interacting serine/threonine-protein kinase 3; TGF-β1, transforming growth factor beta-1; TAK1, TGF-β-activated kinase 1; AKT, protein kinase B; ACL, ATP citrate lyase; ECM, extracellular matrix; TLR4, toll-like receptor 4; LPS, lipopolysaccharides; NLRP3, NOD-, LRR- and pyrin domain-containing protein 3; IL-1β, interleukin-1β; AP-1, activator protein 1; NFκB, nuclear factor-kappa B.
Paper: RIPK3: A New Player in Renal Fibrosis. Ying Shi, et al. Front Cell Dev Biol. 2020;8:502. PMC7308494, F1
Pathway figure: RIPK3 and TGFB1
